Organism: Neisseria gonorrhoeae (strain NCCP11945)

Sub-pathway: L-leucine from 3-methyl-2-oxobutanoate
Step 2 of 4: 3-isopropylmalate dehydratase large subunit, gene leuC (NGK_1227), UniProt B4RM67, EC 4.2.1.33
  (2R,3S)-3-isopropylmalate = (2S)-2-isopropylmalate [RHEA:32287]
  Cofactors: [4Fe-4S] cluster
  Evidence for the pathway: by sequence model

Pathway: L-leucine biosynthesis (amino-acid biosynthesis) in Neisseria gonorrhoeae (strain NCCP11945).
